Organism: Mus musculus
Source: CORUM
Cell line: NIH3T3 cells
Purification: far western blotting; coimmunoprecipitation
Reference: PMID 15696166

Subunits (3):
- Mecp2 (methyl CpG binding protein 2): Methyl-CpG-binding protein 2
- Smarca4 (SWI/SNF related, matrix associated, actin dependent regulator of chromatin, subfamily a, member 4): Transcription activator BRG1
- Smarce1 (SWI/SNF related BAF chromatin remodeling complex subunit E1): SWI/SNF-related matrix-associated actin-dependent regulator of chromatin subfamily E member 1

Complex: Smarca2-Smarce1-Mecp2 complex
Transcriptional repression of methylated genes can be mediated by the methyl-CpG binding protein MeCP2. Brm, a catalytic component of the SWI/SNF-related chromatin-remodeling complex, associates with MeCP2 in vivo and is functionally linked with repression. MeCP2, Brm and Baf57 coimmunoprecipitate.
Synonyms: Brm-Baf57-MECP2 complex
Functions: chromatin silencing; chromatin remodeling; negative regulation of transcription, DNA-templated
Disease: Brm and MeCP2 assembly on chromatin occurs on methylated genes in cancer.
